Reaction: glutathione:NAD+ oxidoreductase
KEGG reaction R00094

Equation
2 Glutathione + NAD+ <=> Glutathione disulfide + NADH + H+

Compounds
* NAD+ (C00003, C21H28N7O14P2)
* NADH (C00004, C21H29N7O14P2)
* Glutathione (C00051, C10H17N3O6S)
* H+ (C00080, H)
* Glutathione disulfide (C00127, C20H32N6O12S2)

Substrate-product pairs
* NAD+ / NADH (RC00001)
* Glutathione / Glutathione disulfide (RC00011)

Enzymes
* glutathione-disulfide reductase (EC 1.8.1.7)

Orthologs
* glutathione reductase (NADPH) (GSR, gor, K00383): human GSR; budding yeast GLR1; Arabidopsis GR1, GR; E. coli gor

Comment
* NADP+ (see R00115)
